A compound

## Properties
Formula: C21H34O3
Exact mass: 334.2508
Mol weight: 334.4929

The compound described above: D-Homo-17a-oxa-5alpha-androstan-3beta-ol acetate
KEGG compound C15139

## Cross-references
PubChem: 17396136
ChEBI: 79657
NIKKAJI: J2.793.108A
